EC 5.4.99.39: beta-amyrin synthase (BRENDA) (part 1 of 3)
Reaction: (3S)-2,3-epoxy-2,3-dihydrosqualene = beta-amyrin
Class: Isomerases > Intramolecular transferases > Transferring other groups
Synonyms: amyrin synthase, B-AS, bAS, BAS-like 2, BAS1, BAS2, beta-amyrin synthase, betaAS, BPY, CrAS, EtAS, GmAMS1, MtAMY1, multifunctional OSC, ObAS1, OSC1, OSC2, OXA1, Oxidosqualene cyclase, PNY, PSY, PtBS, SITTS1, SlTTS1, SvBS
BRENDA pathways: ginsenoside metabolism
KEGG pathways: Biosynthesis of secondary metabolites; Sesquiterpenoid and triterpenoid biosynthesis
MetaCyc pathways: avenacin A-1 biosynthesis; ginsenosides biosynthesis; glycyrrhetinate biosynthesis; mangrove triterpenoid biosynthesis; oleanolate biosynthesis; pentacyclic triterpene biosynthesis; soybean saponin I biosynthesis

Protein in Euphorbia tirucalli: EtAS (Q401R6) [Kajikawa 2005, Ito 2013a, Ito 2013b, Hoshino 2017, Ito 2014, Ito 2017, Ma 2018]
Reaction and mechanism in Euphorbia tirucalli: (3S)-2,3-epoxy-2,3-dihydrosqualene = beta-amyrin (cyclization pathway of (3S)-2,3-oxidosqualene to generate beta-amyrin triterpene. (3S)-2,3-oxidosqualene is folded into a chair-chair-chair-boat-boat conformation in the enzyme cavity, and the proton released from the DCTA amino acid motif attacks the epoxide ring, leading to sequential ring-forming reactions and the construction of 6,6,6,6,6-fused pentacyclic ring scaffold via several carbocationic intermediates. The oleanyl cation undergoes rearrangement reactions of 1,2-hydride shifts and deprotonation of axial-oriented H-12 to yield beta-amyrin) [Hoshino 2017]; (3S)-2,3-epoxy-2,3-dihydrosqualene = beta-amyrin (cyclization pathway of (3S)-2,3-oxidosqualene to generate beta-amyrin triterpene via bicyclic, malabaricanyl, dammarenyl, baccharenyl, lupanyl, and oleanyl cation intermediates, detailed mechanism overview) [Ito 2014]; (3S)-2,3-epoxy-2,3-dihydrosqualene = beta-amyrin (the Phe416 residue is located near the D-ring formation site and works to position the oxidosqualene substrate correctly within the reaction cavity. On the other hand, the major catalysis-related function of the Tyr259 and Trp257 residues is to yield their Pi-electrons to the cationic intermediate) [Ito 2017]
Natural substrates and products in Euphorbia tirucalli: (3S)-2,3-epoxy-2,3-dihydrosqualene <=> beta-amyrin [Hoshino 2017, Ito 2014, Ito 2017, Ma 2018]
Substrates and products in Euphorbia tirucalli: (S)-2,3-oxidosqualene -> beta-amyrin [Kajikawa 2005, Ito 2013a, Ito 2013b]; GC-MS and NMR spectroscopic product and metabolites identification from reactions of wild-type and mutant enzymes, overview [Ito 2014]; product identification by EIMS and NMR spectral analyses [Ito 2017]
Activators (+) in Euphorbia tirucalli: Triton X-100 (at 0.05% highest activity of the enzyme) [Ito 2013b]
Inhibitors (-) in Euphorbia tirucalli: (4-bromophenyl)[2-fluoro-4-([6-[methyl(prop-2-en-1-yl)amino]hexyl]oxy)phenyl]methanone [Ito 2013b]; Iminosqualene [Ito 2013b]; N,N-diethyl-2-[[(3beta)-17-methylideneandrost-5-en-3-yl]oxy]ethanamine [Ito 2013b]
Ki in Euphorbia tirucalli: 0.00000698 mM for (4-bromophenyl)[2-fluoro-4-([6-[methyl(prop-2-en-1-yl)amino]hexyl]oxy)phenyl]methanone (pH 7, 30°C) [Ito 2013b]; 0.0000134 mM for Iminosqualene (pH 7, 30°C) [Ito 2013b]; 0.000102 mM for N,N-diethyl-2-[[(3beta)-17-methylideneandrost-5-en-3-yl]oxy]ethanamine (pH 7, 30°C) [Ito 2013b]
IC50 in Euphorbia tirucalli: 0.0000107 mM for (4-bromophenyl)[2-fluoro-4-([6-[methyl(prop-2-en-1-yl)amino]hexyl]oxy)phenyl]methanone (pH 7, 30°C) [Ito 2013b]; 0.0000309 mM for Iminosqualene (pH 7, 30°C) [Ito 2013b]; 0.000142 mM for N,N-diethyl-2-[[(3beta)-17-methylideneandrost-5-en-3-yl]oxy]ethanamine (pH 7, 30°C) [Ito 2013b]
KM in Euphorbia tirucalli: 0.0338 mM for (S)-2,3-oxidosqualene (pH 7, 30°C, wild-type) [Ito 2013b]; 0.0348 mM for (S)-2,3-oxidosqualene (pH 7, 30°C, mutant C486A) [Ito 2013b]; 0.0511 mM for (S)-2,3-oxidosqualene (pH 7, 30°C, mutant C564A) [Ito 2013b]
kcat in Euphorbia tirucalli: 0.0000128 s-1 for (S)-2,3-oxidosqualene (pH 7, 30°C, mutant C564A) [Ito 2013b]; 0.34 s-1 for (S)-2,3-oxidosqualene (pH 7, 30°C, mutant C486A) [Ito 2013b]; 0.77 s-1 for (S)-2,3-oxidosqualene (pH 7, 30°C, wild-type) [Ito 2013b]
kcat/KM in Euphorbia tirucalli: 0.0000025 mM-1 s-1 for (S)-2,3-oxidosqualene (pH 7, 30°C, mutant C564A) [Ito 2013b]; 9.8 mM-1 s-1 for (S)-2,3-oxidosqualene (pH 7, 30°C, mutant C486A) [Ito 2013b]; 22.83 mM-1 s-1 for (S)-2,3-oxidosqualene (pH 7, 30°C, wild-type) [Ito 2013b]
Specific activity in Euphorbia tirucalli: 0.352 µmol/min/mg (pH 7, 30°C) [Ito 2013b]
Function in Euphorbia tirucalli: malfunction (the Gly and Ala variants with a smaller bulk size at position 483, compared to wild-type Val483, predominantly afford monocyclic camelliol C, which suggests that the orientation of the (3S)-2,3-oxidosqualene substrate is not appropriately arranged in the reaction cavity as a result of the decreased bulk size, leading to failure of its normal folding into the chair-chair-chair-boat-boat conformation. The Ile variant, with a somewhat larger bulk, affords beta-amyrin as the dominant product. Various point mutants of Trp534 exhibit significantly decreased enzymatic activities and provide no aberrantly cyclized products, although the aromatic Phe and Tyr residues are incorporated and the steric sizes of the aliphatic residues are altered. Therefore, the Trp534 residue does not stabilize the transient cation through a cation-Pi interaction. Altering the steric bulk at the Met729 position afforded the pentacyclic skeletons) [Hoshino 2017]; the Trp534 residue does not stabilize the transient cation through a cation-Pi interaction. the Trp residue, with the largest steric bulk among all natural amino acids, is essential for high enzymatic activity. Robust CH-Pi complexation between the Val483 and Trp534 residues is proposed. Met729 is positioned at the E-ring formation site. Homology modeling and structure-function analysis, overview [Hoshino 2017]; evolution (residue F474 of Euphorbia tirucalli beta-amyrin cyclase is highly conserved in the superfamily of oxidosqualene cyclases) [Ito 2014]; malfunction (enzyme mutant F474A and F474G produces significantly larger amounts of the bicyclic products and a decreased amount of beta-amyrin compared to wild-type. The mutant variant F474A produces (9betaH)-polypoda-7,13,17,21-tetraen-3beta-ol and (9betaH)-polypoda-8(26),13,17,21-tetraen-3beta-ol, which are generated from a chair-boat folding conformation. Substitutions with aliphatic amino acids lacking Pi-electrons such as Val, Leu, and Met lead to a significantly decreased production of bicyclic compounds, and in turn exhibit a higher production of beta-amyrin) [Ito 2014]; catalytically important residue F474 residue is located near the B-ring formation site. The major role of Phe474 is not to stabilize the transient cation via cation-Pi interaction, but is to confer the appropriate steric bulk near the B-ring formation site, leading to the completion of the normal polycyclization pathway without accumulation of abortive cyclization products [Ito 2014]
Function in Euphorbia tirucalli: malfunction (the Y259F variant shows nearly equivalent activity to that of the wild type, but aliphatic mutants such as the Ala, Val, and Leu variants show significantly decreased activity and yield the tetracyclic dammarane scaffold. The aliphatic variants of Trp257 exhibit remarkably decreased enzymatic activity, and lupeol is produced in a high production ratio. The aromatic Phe and Tyr mutants exhibit high activities owing to their more increased Pi-electron density relative to that of the aliphatic mutants, but lupeol is produced in a significantly high yield besides beta-amyrin. The Trp residue is likely to be responsible for the robust binding of Me-30 through CH-Pi interaction. The decreased Pi-electron density of the Phe and Tyr mutants compared to that of Trp results in the high production of lupeol) [Ito 2017]; the highly conserved aromatic residues Phe413, Tyr259 and Trp257 disclose the importance of the appropriate steric bulk, and cation-Pi and CH-Pi interactions for the efficient catalytic action of the polyolefin cyclization cascade, functional analysis, overview. Homology modeling of beta-amyrin synthase using the X-ray crystal structure of human lanosterol cyclase, PDB ID 1w6k, as template. Structure comparisons. The Tyr259 residue stabilizes the baccharenyl secondary cation via cation-Pi interaction, residue Trp257 stabilizes the oleanyl cation via cation-Pi interaction [Ito 2017]; evolution (analysis of conserved domains and the evolutionary relationships between different beta-amyrin synthases from plants, sequence comparisons and phylogenetic analysis, detailed overview. The enzyme belongs to the family of oxidosqualene cyclases (OSC)) [Ma 2018]; metabolism (beta-amyrin synthase (beta-AS) is an important key enzyme in the mevalonic acid (MVA) pathway. It is a cyclase responsible for cyclization of 2,3-oxidosqualene into beta-amyrin, which is defined as an important branch point between primary and secondary metabolism. beta-AS is responsible for the production of oleanane-type triterpene saponin) [Ma 2018]; physiological function (beta-amyrin synthase is one of the most important key enzymes for triterpene skeleton formation in higher plants) [Ma 2018]
Source tissue in Euphorbia tirucalli: leaf [Kajikawa 2005]; analysis of temporal and spatial specificity of the expression of beta-AS [Ma 2018]
Variants in Euphorbia tirucalli: functional expression in Pichia pastoris results in production of beta-amyrin [Kajikawa 2005]; F728A (highly reduced activity compared to wild-type) [Ito 2013a]; F728H (highly reduced activity compared to wild-type) [Ito 2013a]; F728I (highly reduced activity compared to wild-type) [Ito 2013a]; F728M (highly reduced activity compared to wild-type) [Ito 2013a]; F728W (highly reduced activity compared to wild-type) [Ito 2013a]; F728Y (activity comparable to wild-type) [Ito 2013a]; C486A (mutant shows 46% activity compared to wild-type (100%), Km similar to wild-type, kcat decreased) [Ito 2013b]; C564A (mutant shows 1.6% activity compared to wild-type (100%), Km increased compared to wild-type, kcat highly decreased) [Ito 2013b]; D485E (mutant shows no activity) [Ito 2013b]; D485N (mutant shows no activity) [Ito 2013b]; M729A (site-directed mutagenesis, the mutant shows a decreased enzymatic activity compared to wild-type and altered roduct distribution ratio) [Hoshino 2017]; M729F (site-directed mutagenesis, the mutant shows a decreased enzymatic activity compared to wild-type and altered roduct distribution ratio) [Hoshino 2017]; M729G (site-directed mutagenesis, the mutant shows a decreased enzymatic activity compared to wild-type and altered roduct distribution ratio) [Hoshino 2017]; M729L (site-directed mutagenesis, the mutant shows an unaltered enzymatic activity compared to wild-type and altered roduct distribution ratio) [Hoshino 2017]; M729N (site-directed mutagenesis, the mutant shows a decreased enzymatic activity compared to wild-type and altered roduct distribution ratio) [Hoshino 2017]; M729V (site-directed mutagenesis, the mutant shows a decreased enzymatic activity compared to wild-type and altered roduct distribution ratio) [Hoshino 2017]; M729W (site-directed mutagenesis, the mutant with the bulky substitution is inactive) [Hoshino 2017]; V483A (site-directed mutagenesis, the mutant shows altered substrate specificity compared to wild-type, and affords monocyclic camelliol C) [Hoshino 2017]; V483F (site-directed mutagenesis) [Hoshino 2017]; V483G (site-directed mutagenesis, the mutant shows altered substrate specificity compared to wild-type, and affords monocyclic camelliol C) [Hoshino 2017]; V483I (site-directed mutagenesis, the mutant shows unaltered substrate specificity compared to wild-type, and affords beta-amyrin as major product) [Hoshino 2017]; W534A (site-directed mutagenesis, the mutant shows significantly decreased enzymatic activity compared to wild-type and provides no aberrantly cyclized product) [Hoshino 2017]
Variants in Euphorbia tirucalli: W534F (site-directed mutagenesis, the mutant shows significantly decreased enzymatic activity compared to wild-type and provides no aberrantly cyclized product) [Hoshino 2017]; W534H (site-directed mutagenesis, the mutant shows significantly decreased enzymatic activity compared to wild-type and provides no aberrantly cyclized product) [Hoshino 2017]; W534I (site-directed mutagenesis, the mutant shows significantly decreased enzymatic activity compared to wild-type and provides no aberrantly cyclized product) [Hoshino 2017]; W534M (site-directed mutagenesis, the mutant shows significantly decreased enzymatic activity compared to wild-type and provides no aberrantly cyclized product) [Hoshino 2017]; W534V (site-directed mutagenesis, the mutant shows significantly decreased enzymatic activity compared to wild-type and provides no aberrantly cyclized product) [Hoshino 2017]; W534Y (site-directed mutagenesis, the mutant shows significantly decreased enzymatic activity compared to wild-type and provides no aberrantly cyclized product) [Hoshino 2017]; F474A (site-directed mutagenesis, the mutant produces significantly larger amounts of the bicyclic products and a decreased amount of beta-amyrin compared to wild-type. The mutant variant produces (9betaH)-polypoda-7,13,17,21-tetraen-3beta-ol and (9betaH)-polypoda-8(26),13,17,21-tetraen-3beta-ol, which are generated from a chair-boat folding conformation) [Ito 2014]; F474G (site-directed mutagenesis, the mutant produces significantly larger amounts of the bicyclic products and a decreased amount of beta-amyrin compared to wild-type) [Ito 2014]; F474H (site-directed mutagenesis) [Ito 2014]; F474L (site-directed mutagenesis, the mutant shows a significantly decreased production of bicyclic compounds, and in turn exhibits a higher production of beta-amyrin compared to wild-type) [Ito 2014]; F474M (site-directed mutagenesis, the mutant shows a significantly decreased production of bicyclic compounds, and in turn exhibits a higher production of beta-amyrin compared to wild-type) [Ito 2014]; F474T (site-directed mutagenesis) [Ito 2014]; F474V (site-directed mutagenesis, the mutant shows a significantly decreased production of bicyclic compounds, and in turn exhibits a higher production of beta-amyrin compared to wild-type) [Ito 2014]; F474W (site-directed mutagenesis) [Ito 2014]; F474Y (site-directed mutagenesis) [Ito 2014]; F413A (site-directed mutagenesis, functional analysis, the mutant shows slightly reduced activity compared to thre wild-type enzyme) [Ito 2017]
Variants in Euphorbia tirucalli: F413H (site-directed mutagenesis, functional analysis, the mutant shows slightly increased activity compared to thre wild-type enzyme) [Ito 2017]; F413M (site-directed mutagenesis, functional analysis, the mutant shows slightly reduced activity compared to thre wild-type enzyme) [Ito 2017]; F413S (site-directed mutagenesis, functional analysis, the mutant shows slightly increased activity compared to thre wild-type enzyme) [Ito 2017]; F413T (site-directed mutagenesis, functional analysis, the mutant shows slightly increased activity compared to thre wild-type enzyme) [Ito 2017]; F413V (site-directed mutagenesis, functional analysis, the mutant shows slightly reduced activity compared to thre wild-type enzyme) [Ito 2017]; F413W (site-directed mutagenesis, functional analysis, the mutant shows slightly increased activity compared to thre wild-type enzyme) [Ito 2017]; F413Y (site-directed mutagenesis, functional analysis, the mutant shows slightly reduced activity compared to thre wild-type enzyme) [Ito 2017]; quantities of oleanane-type, 17-epi-dammarane-type, and dammarane-type triterpenes in cultures of wild-type and mutant strains differ significantly, overview [Ito 2017]; Y259A (site-directed mutagenesis, functional analysis) [Ito 2017]; Y259F (site-directed mutagenesis, functional analysis) [Ito 2017]; Y259H (site-directed mutagenesis, functional analysis) [Ito 2017]; Y259L (site-directed mutagenesis, functional analysis) [Ito 2017]; Y259V (site-directed mutagenesis, functional analysis) [Ito 2017]; Y259W (site-directed mutagenesis, functional analysis) [Ito 2017]
Subunits in Euphorbia tirucalli: monomer [Ito 2013b]; x * 87590, sequence calculation [Ma 2018]
Molecular weight in Euphorbia tirucalli: 77000 Da (SDS-PAGE) [Ito 2013b]
pH optimum in Euphorbia tirucalli: 7 [Ito 2013b]; 7 (assay at) [Hoshino 2017]
Temperature optimum in Euphorbia tirucalli: 30 °C [Ito 2013b]; 30 °C (assay at) [Hoshino 2017]
pI in Euphorbia tirucalli: 6.78 (sequence calculation) [Ma 2018]
Cloning in Euphorbia tirucalli: expression in Pichia pastoris [Kajikawa 2005]; expressed as a polyhistidine-tagged protein in Saccharomyces cerevisiae GIL77, which lacks the lanosterol synthase gene. Expression yield: 5-7 mg [Ito 2013b]; recombinant expression of wild-type and mutant enzymes in Saccharomyces cerevisiae strain GIL77 [Hoshino 2017, Ito 2014]; gene EtAS, sequence comparisons, recombinant expression of wild-type and mutant enzymes in yeast [Ito 2017]; gene beta-AS, sequence comparisons and phylogenetic analysis [Ma 2018]
Purification in Euphorbia tirucalli: using Ni-NTA chromatography [Ito 2013b]
Names used in Euphorbia tirucalli: amyrin synthase [Ito 2013a, Ito 2013b]; EtAS [Ito 2013a, Ito 2013b, Ito 2014, Ito 2017]; beta-amyrin cyclase [Ito 2014]; beta-AS [Ma 2018]

Protein in Gentiana straminea: studied in [Yendo 2010]; A0A023U990, AS1 (C1K2M2) [Liu 2016]
Reaction and mechanism in Gentiana straminea: (3S)-2,3-epoxy-2,3-dihydrosqualene = beta-amyrin (molecular substrate docking and catalytic reaction mechanism analysis, overview. Residue Y560 is responsible for the high catalytic efficiency of enzyme GsAS2 compared to GsAS1) [Liu 2016]
Natural substrates and products in Gentiana straminea: (3S)-2,3-epoxy-2,3-dihydrosqualene <=> beta-amyrin [Liu 2016]
Substrates and products in Gentiana straminea: (S)-2,3-oxidosqualene -> beta-amyrin [Yendo 2010]
Function in Gentiana straminea: evolution (the enzyme is a member of the oxidosqualene cyclase (OSC) family) [Liu 2016]; malfunction (RNAi-directed suppression of GsAS1 in Gentiana straminea decreases oleonolic acid levels by 65.9%) [Liu 2016]; malfunction (RNAi-directed suppression of GsAS2 in Gentiana straminea decreasing oleonolic acid levels by 21.0%) [Liu 2016]; the intronless beta-amyrin synthase gene GSAS2 is more efficient in oleanolic acid accumulation than its paralogue GsAS1 in Gentiana straminea. Both enzymes harbor two (alpha/alpha) barrel domains connected by loops, as well as three smaller beta structures [Liu 2016]; physiological function (GsAS2 plays a more important role than GsAS1 in oleanolic acid biosynthesis in Gentiana straminea. Wild-type GsAS1 and mutant GsAS1 H560Y show 7-11% of wild-type GSAS2 activity) [Liu 2016]
Expression in Gentiana straminea: up-regulated (the treatment with 0.1 mM methyl jasmonate yields greater accumulation of beta-amyrin as well as B-AS activity) [Yendo 2010]; down-regulated (RNAi-directed suppression of GsAS1 in Gentiana straminea decreases oleonolic acid levels by 65.9%) [Liu 2016]; down-regulated (RNAi-directed suppression of GsAS2 in Gentiana straminea decreases oleonolic acid levels by 21.0%) [Liu 2016]; up-regulated (GsAS1 transcription is 9.8fold induced by methyl jasmonate (MeJA) treatment with increased oleanolic acid content, while salicylic acid has no effect) [Liu 2016]; up-regulated (GsAS2 transcription is 12.2fold induced by methyl jasmonate (MeJA) treatment with increased oleanolic acid content, while salicylic acid has no effect) [Liu 2016]
Source tissue in Gentiana straminea: leaf [Yendo 2010, Liu 2016]; root [Yendo 2010]; stem [Yendo 2010, Liu 2016]; GsAS1 transcript levels in roots are 2.3fold higher than the levels in either the leaves or stems. GsAS2 expression is 13.3fold higher than GsAS1 expression in roots and 1.6fold higher in stems [Liu 2016]; GsAS2 transcript levels in roots are 27.5fold greater compared to leaves and 18.6fold higher than in stems. GsAS2 expression is 13.3fold higher than GsAS1 expression in roots and 1.6fold higher in stems [Liu 2016]; root (highest enzyme level) [Liu 2016]; root (highest enzyme level, very high GsAS2 activity in roots) [Liu 2016]
Variants in Gentiana straminea: G257W (site-directed mutagenesis) [Liu 2016]; H560Y (site-directed mutagenesis, the mutation of the key residue of GsAS1 to that of GsAS2 results in 38% increased catalytic efficiency compared to wild-type GsAS1) [Liu 2016]; RNAi-directed suppression of GsAS1 in Gentiana straminea decreasing oleonolic acid levels by 65.9% [Liu 2016]; RNAi-directed suppression of GsAS2 in Gentiana straminea decreasing oleonolic acid levels by 21.0% [Liu 2016]; Y560F (site-directed mutagenesis, the mutation of the key residue of GsAS2 results in 71.15% reduced catalytic efficiency compared to wild-type GsAS2) [Liu 2016]; Y560H (site-directed mutagenesis, the mutation of the key residue of GsAS2 results in 41.3% reduced catalytic efficiency compared to wild-type GsAS2) [Liu 2016]
Cloning in Gentiana straminea: gene GsAS1, gene GsAS1 possesses introns, phylogenetic tree, recombinant expression in Pichia pastoris under the control of the methanol-inducible AOX1 promoter, heterologously expressed GsAS1 generates less beta-amyrin in yeast than does GsAS2, constitutive overexpression of GsAS2 results in a 3fold increase in oleanolic acid accumulation, quantitative RT-PCR expression analysis [Liu 2016]; gene GsAS2, DNA and amino acid sequence determination and analysis, the gene GsAS2 lacks introns, phylogenetic tree, recombinant expression in Pichia pastoris under the control of the methanol-inducible AOX1 promoter, heterologously expressed GsAS2 generates more beta-amyrin in yeast than does GsAS1, constitutive overexpression of GsAS2 results in a 5.7fold increase in oleanolic acid accumulation, quantitative RT-PCR expression analysis [Liu 2016]
Names used in Gentiana straminea: B-AS [Yendo 2010]; betaAS [Liu 2016]; GsAS1 [Liu 2016]; GsAS2 [Liu 2016]

Protein in Pisum sativum: studied in [Morita 2000, Taton 1996]; recombinant enzyme [Abe 2004a]; recombinant protein [Abe 2004b, Noma 2004]
Reaction and mechanism in Pisum sativum: (3S)-2,3-epoxy-2,3-dihydrosqualene = beta-amyrin (substrate is used in chair-chair-chair-boat conformation. Cyclization first generates the tetracyclic dammarenyl C20 cation with the 17beta-side chain) [Abe 2004a]
Substrates and products in Pisum sativum: 2,3-oxidosqualene -> beta-amyrin (product: sole product) [Morita 2000]; 22,23-dihydro-2,3-oxidosqualene -> euph-7-en-3beta-ol + bacchar-12-en-3beta-ol (substrate is in a chair-chair-chair-boat conformation; product: 4:1 mixture of euph-7-en-3beta-ol and bacchar-12-en-3beta-ol) [Abe 2004a]; (3S)-2,3-oxidosqualene -> beta-amyrin [Abe 2004b]; 24,30-bisnor-2,3-oxidosqualene -> 29,30-bisnor-beta-amyrin + 29,30-bisnorgermanicol + 29,30-bisnor-delta-amyrin (product: 3:1:0.2 mixture of 29,30-bisnor-beta-amyrin, 29,30-bisnorgermanicol and 29,30-bisnor-delta-amyrin) [Abe 2004b]; 24,30-bisnor-2,3-oxidosqualene -> 29,30-bisnor-beta-amyrin + 29,30-bisnorgermanicol + 29,30-bisnor-delta-amyrin (product: 3:1:0.2 product ratio) [Abe 2004b]; (S)-2,3-oxidosqualene -> beta-amyrin [Taton 1996]; (3R)-2,2-dimethyl-3-[(3E,7E,11E)-3,7,12,16-tetramethylheptadeca-3,7,11,15-tetraen-1-yl]oxirane -> (3alpha,9xi,10alpha)-4,4,14,20-tetramethylpregn-7-en-3-ol (pre-chair-chair-chair-boat conformation of substrate; product: about 1% of the yield with substrate 24,30-bisnor-2,3-oxidosqualene) [Noma 2004]; 22,23-dihydro-2,3-oxidosqualene -> euph-7-en-3beta-ol + bacchar-12-en-3beta-ol (product: about 10% of the yield with substrate 24,30-bisnor-2,3-oxidosqualene) [Noma 2004]; 24,30-bisnor-2,3-oxidosqualene -> 29,30-bisnor-beta-amyrin + 29,30-bisnorgermanicol + 29,30-bisnor-delta-amyrin [Noma 2004]
Inhibitors (-) in Pisum sativum: 10-aza-10,11-dihydro-2,3-oxidosqualene [Taton 1996]; 19-aza-18,19,22,23-tetrahydro-2,3-oxidosqualene [Taton 1996]; 23-aza-22,23-dihydro-2,3-oxidosqualene [Taton 1996]
IC50 in Pisum sativum: 0.015 mM for 19-aza-18,19,22,23-tetrahydro-2,3-oxidosqualene [Taton 1996]; 0.04 mM for 23-aza-22,23-dihydro-2,3-oxidosqualene (30°C) [Taton 1996]; 0.1 mM for 10-aza-10,11-dihydro-2,3-oxidosqualene [Taton 1996]
KM in Pisum sativum: 0.125 mM for (3S)-2,2-dimethyl-3-[(3E,7E,11E,15E)-3,7,12,16,20-pentamethylhenicosa-3,7,11,15,19-pentaen-1-yl]oxirane (30°C) [Taton 1996]
Localisation in Pisum sativum: microsome [Taton 1996]
Source tissue in Pisum sativum: seed (immature seed) [Morita 2000]; cotyledon [Taton 1996]
Variants in Pisum sativum: functional expression in Saccharomyces cerevisiae mutant lacking lanosterol synthase activity results in production of beta-amyrin [Morita 2000]
Cloning in Pisum sativum: expression in Saccharomyces cerevisiae [Morita 2000]
Application in Pisum sativum: synthesis (use of enzyme for production of unnatural tetracyclic sesterterpenes) [Noma 2004]
Names used in Pisum sativum: PSY [Morita 2000]; betaAS [Abe 2004b]

Protein in Glycine max: AMS1 (Q8H2B0) (induction by wounding) [Chung 2007]; cultivar Jack [Takagi 2011]; AMS1 (Q8H2B0) [Ma 2018]
Natural substrates and products in Glycine max: (3S)-2,3-epoxy-2,3-dihydrosqualene <=> beta-amyrin [Ma 2018]
Substrates and products in Glycine max: (S)-2,3-oxidosqualene -> beta-amyrin [Takagi 2011]
Function in Glycine max: malfunction (saponin biosynthesis in soybean seeds is suppressed through RNA interference-mediated beta-amyrin synthase gene silencing) [Takagi 2011]; evolution (analysis of conserved domains and the evolutionary relationships between different beta-amyrin synthases from plants, sequence comparisons and phylogenetic analysis, detailed overview. The enzyme belongs to the family of oxidosqualene cyclases (OSC)) [Ma 2018]; metabolism (beta-amyrin synthase (beta-AS) is an important key enzyme in the mevalonic acid (MVA) pathway. It is a cyclase responsible for cyclization of 2,3-oxidosqualene into beta-amyrin, which is defined as an important branch point between primary and secondary metabolism. beta-AS is responsible for the production of oleanane-type triterpene saponin) [Ma 2018]; physiological function (beta-amyrin synthase is one of the most important key enzymes for triterpene skeleton formation in higher plants) [Ma 2018]
Source tissue in Glycine max: seedling in five-day old dark-grown seedling, enzyme expression is strongly induced by light, weakly induced by methyl jasmonate and low temperature, and not induced by elicitor or UV-B treatment [Chung 2007]; cotyledon [Takagi 2011]; hypocotyl [Takagi 2011]; leaf [Takagi 2011]; root [Takagi 2011]; seed [Takagi 2011]; shoot [Takagi 2011]; analysis of temporal and spatial specificity of the expression of beta-AS [Ma 2018]
Subunits in Glycine max: x * 84000, calculated [Chung 2007]; x * 84604, sequence calculation [Ma 2018]
Molecular weight in Glycine max: 84000 x * 84000, calculated [Chung 2007]
pI in Glycine max: 6.1 (sequence calculation) [Ma 2018]
Cloning in Glycine max: gene beta-AS, sequence comparisons and phylogenetic analysis [Ma 2018]
Names used in Glycine max: GmAMS1 [Chung 2007]; BAS1 (isoform) [Takagi 2011]; BAS2 (isoform) [Takagi 2011]; AMS1 [Ma 2018]; beta-AS [Ma 2018]

References:
[Morita 2000] Morita, M.; Shibuya, M.; Kushiro, T.; Masuda, K.; Ebizuka, Y. Molecular cloning and functional expression of triterpene synthases from pea (Pisum sativum) new alpha-amyrin-producing enzyme is a multifunctional triterpene synthase (2000), Eur. J. Biochem., 267, 3453-3460.
[Abe 2004a] Abe, I.; Sakano, Y.; Tanaka, H.; Lou, W.; Noguchi, H.; Shibuya, M.; Ebizuka, Y. Enzymatic cyclization of 22,23-dihydro-2,3-oxidosqualene into euph-7-en-3beta-ol and bacchar-12-en-3beta-ol by recombinant beta-amyrin synthase (2004), J. Am. Chem. Soc., 126, 3426-3427.
[Abe 2004b] Abe, I.; Sakano, Y.; Sodeyama, M.; Tanaka, H.; Noguchi, H.; Shibuya, M.; Ebizuka, Y. Mechanism and stereochemistry of enzymatic cyclization of 24,30-bisnor-2,3-oxidosqualene by recombinant beta-amyrin synthase (2004), J. Am. Chem. Soc., 126, 6880-6881.
[Taton 1996] Taton, M.; Ceruti, M.; Cattel, L.; Rahier, A. Inhibition of higher plant 2,3-oxidosqualene cyclases by nitrogen-containing oxidosqualene analogs (1996), Phytochemistry, 43, 75-81.
[Kajikawa 2005] Kajikawa, M.; Yamato, K.T.; Fukuzawa, H.; Sakai, Y.; Uchida, H.; Ohyama, K. Cloning and characterization of a cDNA encoding beta-amyrin synthase from petroleum plant Euphorbia tirucalli L. (2005), Phytochemistry, 66, 1759-1766.
[Chung 2007] Chung, E.; Cho, C.W.; Kim, K.Y.; Chung, J.; Kim, J.I.; Chung, Y.S.; Fukui, K.; Lee, J.H. Molecular characterization of the GmAMS1 gene encoding beta -amyrin synthase in soybean plants (2007), Russ. J. Plant Physiol., 54, 518-523.
[Noma 2004] Noma, H.; Tanaka, H.; Noguchi, H.; Shibuya, M.; Ebizuka, Y.; Abe, I. Enzymatic formation of an unnatural novel tetracyclic sesterterpene by beta-amyrin synthase (2004), Tetrahedron Lett., 45, 8299-8301.
[Yendo 2010] Yendo, A.C.; de Costa, F.; Gosmann, G.; Fett-Neto, A.G. Production of plant bioactive triterpenoid saponins: elicitation strategies and target genes to improve yields (2010), Mol. Biotechnol., 46, 94-104.
[Takagi 2011] Takagi, K.; Nishizawa, K.; Hirose, A.; Kita, A.; Ishimoto, M. Manipulation of saponin biosynthesis by RNA interference-mediated silencing of beta-amyrin synthase gene expression in soybean (2011), Plant Cell Rep., 30, 1835-1846.
[Ito 2013a] Ito, R.; Hashimoto, I.; Masukawa, Y.; Hoshino, T. Effect of cation-pi interactions and steric bulk on the catalytic action of oxidosqualene cyclase: a case study of Phe728 of beta-amyrin synthase from Euphorbia tirucalli L (2013), Chemistry, 19, 17150-17158.
[Ito 2013b] Ito, R.; Masukawa, Y.; Hoshino, T. Purification, kinetics, inhibitors and CD for recombinant beta-amyrin synthase from Euphorbia tirucalli L and functional analysis of the DCTA motif, which is highly conserved among oxidosqualene cyclases (2013), FEBS J., 280, 1267-1280.
[Hoshino 2017] Hoshino, T.; Nakagawa, K.; Aiba, Y.; Itoh, D.; Nakada, C.; Masukawa, Y. Euphorbia tirucalli beta-amyrin synthase critical roles of steric sizes at Val483 and Met729 and the CH-Pi interaction between Val483 and Trp534 for catalytic action (2017), ChemBioChem, 18, 2145-2155 .
[Ito 2014] Ito, R.; Masukawa, Y.; Nakada, C.; Amari, K.; Nakano, C.; Hoshino, T. beta-Amyrin synthase from Euphorbia tirucalli. Steric bulk, not the Pi-electrons of Phe, at position 474 has a key role in affording the correct folding of the substrate to complete the normal polycyclization cascade (2014), Org. Biomol. Chem., 12, 3836-3846 .
[Ito 2017] Ito, R.; Nakada, C.; Hoshino, T. beta-Amyrin synthase from Euphorbia tirucalli L. functional analyses of the highly conserved aromatic residues Phe413, Tyr259 and Trp257 disclose the importance of the appropriate steric bulk, and cation-Pi and CH-Pi interactions for the efficient catalytic (2017), Org. Biomol. Chem., 15, 177-188 .
[Ma 2018] Ma, Y.; Yang, R.; Zhou, S.; Yin, Y.; Zhang, X.; Liu, Y. beta-Amyrin synthase, one of the most important key enzymes for triterpene skeleton formation in higher plants (2018), Pak. J. Bot., 50, 231-243 .
[Liu 2016] Liu, Y.; Zhao, Z.; Xue, Z.; Wang, L.; Cai, Y.; Wang, P.; Wei, T.; Gong, J.; Liu, Z.; Li, J.; Li, S.; Xiang, F. An intronless beta-amyrin synthase gene is more efficient in oleanolic acid accumulation than its paralog in Gentiana straminea (2016), Sci. Rep., 6, 33364 .